D-Amino acid metabolism in Corynebacterium striatum
Subsystem of iCstr1116FB23 (BioModels MODEL2304270004), a genome-scale metabolic model of Corynebacterium striatum. It holds 7 reactions and 9 genes.

1. Alanine racemase (ALAR), EC 5.1.1.1
   L-Alanine ⇌ D-Alanine  (default)
   Genes: I6I73_11660 or I6I73_05355

2. D-alanine-D-alanine ligase (reversible) (ALAALAr), EC 6.3.2.4
   2 D-Alanine + ATP ⇌ ADP + D-Alanyl-D-alanine + H+ + Phosphate  (default)
   Genes: I6I73_11645 or I6I73_01885

3. D-alanine transaminase (ALATA_D), EC 2.6.1.21
   2-Oxoglutarate + D-Alanine ⇌ D-Glutamate + Pyruvate  (default)
   Genes: I6I73_05615

4. Glutamate racemase (GLUR), EC 5.1.1.3
   D-Glutamate ⇌ L-Glutamate  (default)
   Genes: I6I73_10075

5. UDP-N-acetylmuramoyl-L-alanyl-D-glutamate synthetase (UAMAGS), EC 6.3.2.9
   ATP + D-Glutamate + UDP-N-acetylmuramoyl-L-alanine → ADP + H+ + Phosphate + UDP-N-acetylmuramoyl-L-alanyl-D-glutamate  (default)
   Genes: I6I73_11625

6. Diaminopimelate epimerase (DAPE), EC 5.1.1.7
   LL-2,6-Diaminoheptanedioate ⇌ Meso-2,6-Diaminoheptanedioate  (default)
   Genes: I6I73_00140

7. Diaminopimelate decarboxylase (DAPDC), EC 4.1.1.20
   Meso-2,6-Diaminoheptanedioate + H+ → CO2 + L-Lysine  (default)
   Genes: I6I73_02490